Cysteine Metabolism in Escherichia coli APEC O1
Subsystem of iAPECO1_1312, a genome-scale metabolic model of Escherichia coli APEC O1. It holds 14 reactions and 25 genes.

1. Alanyl aminopeptidase (cys-gly), EC 3.4.11.2, 3.4.13.18, 3.4.11.23, 3.4.11.1, 3.4.13.-
   Cys Gly + H2O → L-Cysteine + Glycine  (cytosol)
   Genes: APECO1_RS01350 or APECO1_RS04775 or APECO1_RS24725 or APECO1_RS14315

2. Cysteine Desulfhydrase, EC 4.4.1.28, 4.4.1.8, 4.4.1.1
   L-Cysteine + H2O → Hydrogen sulfide + Ammonium + Pyruvate  (cytosol)
   Genes: APECO1_RS21185 or APECO1_RS17465

3. Cysteine synthase, EC 2.5.1.47, 2.5.1.65
   O-Acetyl-L-serine + Hydrogen sulfide → Acetate + L-Cysteine + H+  (cytosol)
   Genes: APECO1_RS13595 or APECO1_RS13625

4. D-cysteine desulfhydrase, EC 4.4.1.15
   D-Cysteine + H2O → Hydrogen sulfide + Ammonium + Pyruvate  (cytosol)
   Genes: APECO1_RS10250

5. L-cysteine sulfinic acid desulfurase, EC 4.1.1.12, 4.4.1.1
   3-Sulfino-L-alanine + 2 H+ → L-Alanine + Sulfur dioxide  (cytosol)
   Genes: APECO1_RS15930

6. 3-mercaptopyruvate sulfurtransferase, EC 2.8.1.2
   Hydrogen cyanide + Mercaptopyruvate → H+ + Pyruvate + Thiocyanate  (cytosol)
   Genes: APECO1_RS14305

7. Sulfate adenyltransferase, EC 2.7.7.4
   ATP + GTP + H2O + Sulfate → Adenosine 5'-phosphosulfate + GDP + Phosphate + Diphosphate  (cytosol)
   Genes: APECO1_RS15650 and APECO1_RS15655

8. Adenylyl-sulfate kinase, EC 2.7.1.25
   Adenosine 5'-phosphosulfate + ATP → ADP + H+ + 3'-Phosphoadenylyl sulfate  (cytosol)
   Genes: APECO1_RS15645

9. Phosphoadenylyl-sulfate reductase (thioredoxin), EC 1.8.4.8
   3'-Phosphoadenylyl sulfate + Reduced thioredoxin → 2 H+ + Adenosine 3',5'-bisphosphate + Sulfite + Oxidized thioredoxin  (cytosol)
   Genes: (APECO1_RS15670 and APECO1_RS14600) or (APECO1_RS15670 and trxA)

10. 3',5'-bisphosphate nucleotidase, EC 3.1.3.7, 3.1.3.97
   H2O + Adenosine 3',5'-bisphosphate → AMP + Phosphate  (cytosol)
   Genes: APECO1_RS24515

11. Sulfite reductase (NADPH2), EC 1.8.1.2
   5 H+ + 3 NADPH + Sulfite → 3 H2O + Hydrogen sulfide + 3 NADP+  (cytosol)
   Genes: APECO1_RS15675 and APECO1_RS15680

12. Phosphoadenylyl-sulfate reductase (glutaredoxin), EC 1.8.4.8
   Glutaredoxin (reduced) + 3'-Phosphoadenylyl sulfate → Glutaredoxin (oxidized) + 2 H+ + Adenosine 3',5'-bisphosphate + Sulfite  (cytosol)
   Genes: (APECO1_RS15670 and APECO1_RS04125) or (APECO1_RS15670 and APECO1_RS05370) or (APECO1_RS15670 and APECO1_RS08875) or (APECO1_RS15670 and grxC)

13. Serine O-acetyltransferase, EC 2.3.1.30
   Acetyl-CoA + L-Serine ⇌ O-Acetyl-L-serine + CoA  (cytosol)
   Genes: APECO1_RS20645

14. S-sulfo-L-cysteine sulfite lyase
   2 Reduced glutathione + S-Sulfo-L-cysteine → L-Cysteine + Oxidized glutathione + H+ + Sulfite  (cytosol)

Genes: APECO1_RS15645, APECO1_RS01350, APECO1_RS04775, APECO1_RS24725, APECO1_RS14315, APECO1_RS24515, APECO1_RS10250, APECO1_RS21185, APECO1_RS17465, APECO1_RS13595, APECO1_RS13625, APECO1_RS15930, APECO1_RS14305, APECO1_RS15670, APECO1_RS14600, trxA, APECO1_RS15650, APECO1_RS15655, APECO1_RS20645, APECO1_RS15675, APECO1_RS15680, APECO1_RS04125, APECO1_RS05370, APECO1_RS08875, grxC